RHEA:72063: glycoursodeoxycholate(out) + 2 Na(+)(out) = glycoursodeoxycholate(in) + 2 Na(+)(in)

Left side:
- glycoursodeoxycholate (outside): CHEBI:132030; formula C26H42NO5, charge -1; SMILES C[C@H](CCC(=O)NCC(=O)[O-])[C@H]1CC[C@H]2[C@@H]3[C@@H](O)C[C@@H]4C[C@H](O)CC[C@]4(C)[C@H]3CC[C@]12C
- 2 x Na(+) [sodium(1+)] (outside): CHEBI:29101; formula Na, charge 1; SMILES [Na+]
Right side:
- glycoursodeoxycholate (inside): CHEBI:132030; formula C26H42NO5, charge -1; SMILES C[C@H](CCC(=O)NCC(=O)[O-])[C@H]1CC[C@H]2[C@@H]3[C@@H](O)C[C@@H]4C[C@H](O)CC[C@]4(C)[C@H]3CC[C@]12C
- 2 x Na(+) [sodium(1+)] (inside): CHEBI:29101; formula Na, charge 1; SMILES [Na+]
Reaction SMILES (left to right): [H][C@@]12C[C@H](O)CC[C@]1(C)[C@@]1([H])CC[C@@]3(C)[C@@]([H])(CC[C@]3([H])[C@H](C)CCC(=O)NCC(=O)[O-])[C@]1([H])[C@@H](O)C2.[Na+].[Na+]>>[H][C@@]12C[C@H](O)CC[C@]1(C)[C@@]1([H])CC[C@@]3(C)[C@@]([H])(CC[C@]3([H])[C@H](C)CCC(=O)NCC(=O)[O-])[C@]1([H])[C@@H](O)C2.[Na+].[Na+]
Status: approved, transport across a membrane, chemically balanced.

Literature: PMID:9458785
